# ZMAT1
Organism: Homo sapiens
Identifier: Q5H9K5
Protein name: Zinc finger matrin-type protein 1

Regulation collected from pathway and interaction resources:
Binding partners, no direction known: ALAS1 [HuRI, InnateDB; PMID 25416956]

Intercellular roles and location: intracellular, transmembrane